Research Progress in Medical Biomaterials for Bone Infections
Research Progress in Medical Biomaterials for Bone Infections. Tianxu Lian, et al. J Funct Biomater. 2025 May;16(5). PMC12111946, F3

The role of magnesium ions in the PI3K/Akt signaling pathway (drawn by Adobe Illustrator)

Candidate Homo sapiens genes, from OCR of the figure and alias matching: BCR, TLR2, TLR4, PDK1, MTOR
